Reaction: 5-Phospho-alpha-D-ribose 1-diphosphate + Kinetin <-> Diphosphate + N6-furfuryladenosine 5'-phosphate (SABIO-RK)

Triticum aestivum: adenine phosphoribosyltransferase (EC 2.4.2.7), APT1 (Q43199). Source: Metabolism of cytokinin: phosphoribosylation of cytokinin bases by adenine phosphoribosyltransferase from wheat germ (PMID 7092211).
  - 5-Phospho-alpha-D-ribose 1-diphosphate + Kinetin => N6-furfuryladenosine 5'-phosphate + Diphosphate; tissue germ; cofactor Mg2+; rate law Michaelis-Menten; pH 7.5, 37 °C; Vmax/Km(Kinetin) 0.003833 l g^-1 s^-1, concentration(5-Phospho-alpha-D-ribose 1-diphosphate) 0.0006 M, Vmax 0.0004333 mol s^-1 g^-1, concentration(Kinetin) 1e-07 to 0.0001 M, concentration(unknown compound) 0.09 to 0.35 mg/ml, Km(Kinetin) 0.00011 M, concentration(Mg2+) 0.005 M